Automatic matches of the figure's words to Homo sapiens gene names (unchecked): TCEA1, HES2, NOTCH4, NOTCH3, HES7, HES3, HES5, NOTCH2, HES6, HES1, NOTCH1, RBPJ, MAML1, HES4

Caption: Notch canonical signalling pathway. The figure shows an overview of the canonical Notch signalling pathway (adapted from []). The signalling is initiated by ligand binding to Notch receptor (1). This binding initiates two subsequent proteolytic cleavages of the Notch receptor by the ADAM family protease (2) and the γ-secretase, respectively (3). The Notch IntraCellular Domain (NICD) is thereby released to the cytoplasm (4) and translocates to the nucleus where NICD heterodimerizes with the DNA-binding transcription factor CBF1 (also named CSL or Rbp-j). Additional coactivators are also recruited, including mastermind-like proteins (MAML1-3) ultimately leading to induction of transcriptional expression of downstream target genes, including those belonging to the Hes and Hey families.
Paper: Future Perspectives: Therapeutic Targeting of Notch Signalling May Become a Strategy in Patients Receiving Stem Cell Transplantation for Hematologic Malignancies. Elisabeth Ersvaer, et al. Bone Marrow Res. 2011;2011:570796. PMC3200006, F2
Pathway figure: Notch canonical signalling pathway
